# Ctnnb1-Gsk3b-Mapt-Pik3r complex
Organism: Rattus norvegicus
Source: CORUM 5.0

Subunits:
Ctnnb1
Gsk3b
Mapt
Pik3r1